NIBBS-Search for Fast and Accurate Prediction of Phenotype-Biased Metabolic Systems
NIBBS-Search for Fast and Accurate Prediction of Phenotype-Biased Metabolic Systems. Matthew C. Schmidt, et al. PLoS Comput Biol. 2012 May;8(5):e1002490. PMC3349732, F7

TCA cycle: gray arrows; rTCA: black arrows; EC numbers: white boxes; Pathway specific EC numbers: TCA-specific (gray), rTCA-specific (black).
